# The Vacuolar Protein Sorting-associated Protein (VPS) Family (TC 8.A.225)

Transporter Classification Database family. Class 8: Accessory Factors Involved in Transport; subclass 8.A: Auxiliary transport proteins.

The Vacuolar Protein Sorting-associated Protein (VPS) Family VPS proteins play roles in vesicle-mediated protein trafficking of the endocytic membrane transport pathway. VPS8 is believed to act as a component of the putative CORVET endosomal tethering complex which is proposed to be involved in the Rab5-to-Rab7 endosome conversion, probably implicating MON1A/B, and via binding SNAREs and SNARE complexes to mediate tethering and docking events during SNARE-mediated membrane fusion. The CORVET complex is proposed to function as a Rab5 effector to mediate early endosome fusion probably in specific endosome subpopulations (Perini et al. 2014).